Reaction: ATP + L-Threonine + tRNA(Thr) <-> Diphosphate + AMP + L-Threonyl-tRNA(Thr) (SABIO-RK)

Escherichia coli: threonine---tRNA ligase (EC 6.1.1.3), thrS (P0A8M3), thrS (P0A8M4), thrS (Q8XE27). Source: Induced fit and kinetic mechanism of adenylation catalyzed by Escherichia coli threonyl-tRNA synthetase (PMID 14690420).
  - ATP + L-Threonine + tRNA(Thr) => Diphosphate + AMP + L-Threonyl-tRNA(Thr); concentration(L-Threonine) 0.000135 to 0.005 M, concentration(Enzyme) 1e-08 M, kcat 42 s^-1, concentration(ATP) 0.005 M, Km(L-Threonine) 0.000897 M
Escherichia coli: threonine---tRNA ligase (EC 6.1.1.3), thrS (P0A8M3), thrS (Q8XE27), thrS (P0A8M4). Source: Induced fit and kinetic mechanism of adenylation catalyzed by Escherichia coli threonyl-tRNA synthetase (PMID 14690420).
  - ATP + L-Threonine + tRNA(Thr) => Diphosphate + L-Threonyl-tRNA(Thr) + AMP; concentration(ATP) 0.000135 to 0.005 M, concentration(L-Threonine) 0.005 M, Km(ATP) 0.000387 M, concentration(Enzyme) 1e-08 M, kcat 30 s^-1
Escherichia coli: threonine---tRNA ligase (EC 6.1.1.3), thrS (P0A8M4), thrS (P0A8M3), thrS (Q8XE27). Source: Induced fit and kinetic mechanism of adenylation catalyzed by Escherichia coli threonyl-tRNA synthetase (PMID 14690420).
  - ATP + tRNA(Thr) + L-Threonine => L-Threonyl-tRNA(Thr) + AMP + Diphosphate; rate law Michaelis-Menten; concentration(unknown compound) 1e-08 M, Km(ATP) 0.000267 M, kcat 90 s^-1, concentration(ATP) 0.000135 to 0.005 M, concentration(L-Threonine) 0.005 M
Escherichia coli: threonine---tRNA ligase (EC 6.1.1.3), thrS (Q8XE27), thrS (P0A8M3), thrS (P0A8M4). Source: Induced fit and kinetic mechanism of adenylation catalyzed by Escherichia coli threonyl-tRNA synthetase (PMID 14690420).
  - ATP + L-Threonine + tRNA(Thr) => L-Threonyl-tRNA(Thr) + AMP + Diphosphate; rate law Michaelis-Menten; concentration(unknown compound) 1e-08 M, concentration(L-Threonine) 0.000135 to 0.005 M, concentration(ATP) 0.005 M, Km(L-Threonine) 0.000201 M, kcat 90 s^-1